Organism: Pectobacterium carotovorum subsp. carotovorum (strain PC1)

Sub-pathway: UMP from uracil
Step 1 of 1: Uracil phosphoribosyltransferase, gene upp (PC1_1130), UniProt C6DBR1, EC 2.4.2.9
  UMP + diphosphate = 5-phospho-alpha-D-ribose 1-diphosphate + uracil [RHEA:13017]
  Cofactors: Mg(2+)
  Regulation: Allosterically activated by GTP.
  Function: Catalyzes the conversion of uracil and 5-phospho-alpha-D-ribose 1-diphosphate (PRPP) to UMP and diphosphate.
  Evidence for the pathway: by sequence model

Sub-pathway: UMP from uridine
Step 1 of 1: Uridine kinase, gene udk (PC1_1289), UniProt C6DCI6, EC 2.7.1.48
  uridine + ATP = UMP + ADP + H(+) [RHEA:16825]
  cytidine + ATP = CMP + ADP + H(+) [RHEA:24674]
  Location: Cytoplasm
  Evidence for the pathway: by sequence model

Pathway: UMP biosynthesis via salvage pathway (pyrimidine metabolism) in Pectobacterium carotovorum subsp. carotovorum (strain PC1).
